Pathway: 5,6,7,8-tetrahydromethanopterin biosynthesis
Organism: Picrophilus torridus (strain ATCC 700027 / DSM 9790 / JCM 10055 / NBRC 100828 / KAW 2/3)

Class: Cofactor biosynthesis

Member: GTP cyclohydrolase MptA, gene mptA (PTO1009), UniProt Q6L0A8, EC 3.5.4.39
  GTP + H2O = 7,8-dihydroneopterin 2',3'-cyclic phosphate + formate + diphosphate + H(+) [RHEA:25860]
  Cofactors: Fe(2+)
  Function: Converts GTP to 7,8-dihydro-D-neopterin 2',3'-cyclic phosphate, the first intermediate in the biosynthesis of coenzyme methanopterin.
  Evidence for the pathway: by sequence model
